Protein lipoylation via endogenous pathway in Salmonella paratyphi C (strain RKS4594)

Class: Protein modification

Sub-pathway: protein N(6)-(lipoyl)lysine from octanoyl-[acyl-carrier-protein]
Step 2 of 2: Lipoyl synthase, gene lipA (SPC_0648), UniProt C0PW62, EC 2.8.1.8
  [[Fe-S] cluster scaffold protein carrying a second [4Fe-4S](2+) cluster] + N(6)-octanoyl-L-lysyl-[protein] + 2 oxidized [2Fe-2S]-[ferredoxin] + 2 S-adenosyl-L-methionine + 4 H(+) = [[Fe-S] cluster scaffold protein] + N(6)-[(R)-dihydrolipoyl]-L-lysyl-[protein] + 4 Fe(3+) + 2 hydrogen sulfide + 2 5'-deoxyadenosine + 2 L-methionine + 2 reduced [2Fe-2S]-[ferredoxin] [RHEA:16585]
  Cofactors: [4Fe-4S] cluster
  Location: Cytoplasm
  Evidence for the pathway: by sequence model
